Curated chemical-gene interactions, Comparative Toxicogenomics Database
Organism: Oryctolagus cuniculus

Interactions in context:
- POMC protein results in increased abundance of the compound (PMID 21466837)

Compound: Hydrocortisone (MeSH D006854)
